MNXR131911: sphingomyelin phosphodiesterase D

Reaction: 2 H(+) (MNXM1) + 1-(9Z-octadecenoyl)-sn-glycero-3-phosphate (MNXM734215) + choline (MNXM90) = 2-[Hydroxy-[2-hydroxy-3-[(Z)-octadec-9-enoyl]oxypropoxy]phosphoryl]oxyethyl-trimethylazanium (MNXM728253) + H2O (WATER)
Mass and charge balanced.
EC numbers: 3.1.4.41 (sphingomyelin phosphodiesterase D)

The same reaction in each source database:
- SABIO-RK 13282: H2O + 1-Oleoylglycerophosphocholine = Choline + 1-Oleoylglycerol 3-phosphate
